rnpep, arginyl aminopeptidase (aminopeptidase B) (Danio rerio)

Lipid-related gene in the LIPID MAPS Proteome Database (LMP011831). Gene ID 437014. UniProt Q6DGD8.

Synonyms: zgc:100971
GO function: aminopeptidase activity (IEA); metallopeptidase activity (IEA); zinc ion binding (IEA)
GO process: leukotriene biosynthetic process (IEA)
GO component: extracellular space (IEA)
Domains: Armadillo-type fold; Pept_M1_aminopeptidase-B; Peptidase M1, alanine aminopeptidase/leukotriene A4 hydrolase; Peptidase M1, leukotriene A4 hydrolase, aminopeptidase C-terminal; Peptidase M1, membrane alanine aminopeptidase, N-terminal